chromium hexavalent ion
organism not stated, Comparative Toxicogenomics Database, MeSH C074702

Chromium hexavalent ion results in increased activity of protein:
- SP1 (PMID 19994902)

Interactions in context:
- chromium hexavalent ion inhibits the reaction [MTF1 protein binds to EP300 protein] (PMID 21467744)
- GSR protein results in increased reduction of chromium hexavalent ion (PMID 10905508, 1375053)
- JUN protein mutant form inhibits the reaction [chromium hexavalent ion results in increased expression of PTGS2] (PMID 22472290)
- STAT1 protein affects the reaction [chromium hexavalent ion results in increased activity of SP1 protein] (PMID 19994902)
- TERT protein results in decreased susceptibility to chromium hexavalent ion (PMID 20585393)
